Pathway figure: A hypothetical model based on scRNA-Seq depicting differences in melatonin synthesis between Alpha- and Beta-pinealocytes
Paper: Single Cell Sequencing of the Pineal Gland: The Next Chapter. Steven L. Coon, et al. Front Endocrinol (Lausanne). 2019;10:590. PMC6764290, Figure 8
Possible Homo sapiens genes, matched automatically to the figure's text: WDTC1, ASMT

Caption: A hypothetical model based on scRNA-Seq depicting differences in melatonin synthesis between α- and β-pinealocytes. (A,B) The relative strength of a pathway module is indicated by opacity; greater opacity represents a more active pathway. (A) Conversion of N-acetylserotonin (NAS) to melatonin in α-pinealocytes is enhanced by higher ASMT activity and increased S-adenosyl methionine (SAM) availability, which is boosted by greater ATP availability. Increased ATP availability reflects increased ATP production from oxidative phosphorylation (OxPhos); this is inferred by greater expression of mitochondrial genes in α-pinealocytes. ATP availability also results from reduced consumption by protein synthesis, as inferred by decreased ribosomal transcriptome in α-pinealocytes. (B) β-Pinealocytes do not have the same enhancements as α-pinealocytes. (C) N-Acetylserotonin (NAS) that is not converted to melatonin in β-pinealocytes enters the α-pinealocyte by passive diffusion through membranes and gap junctions (shown in blue) and is converted to melatonin, thereby maximizing melatonin production. Reproduced from Mays et al. (). This figure and associated legend is published with permission of the original publisher under license CC0.1.0.
